Ortholog: MFS transporter, DHA1 family, multidrug resistance protein
KEGG ortholog K08161
Symbol: mdtG, pmrA

Functional classification
- KEGG Orthology (KO) > Brite Hierarchies > Protein families: signaling and cellular processes > Transporters
- Transporters > Major facilitator superfamily (MFS) > Drug transporters > Drug:H+ antiporter-1 (12 spanner) (DHA1) family

Genes in model organisms
- Escherichia coli K-12 MG1655: mdtG
- Bacillus subtilis subsp. subtilis 168: yuxJ

Cross-references
- COG: COG2814
- TC: 2.A.1.2.20 2.A.1.2.34 2.A.1.2.37

References
- Nishino K and Yamaguchi A. Analysis of a complete library of putative drug transporter genes in Escherichia coli. J Bacteriol 183:5803-12 (2001) doi:10.1128/JB.183.20.5803-5812.2001
- Martinez-Garriga B et al. The contribution of efflux pumps to quinolone resistance in Streptococcus pneumoniae clinical isolates. Int J Med Microbiol 297:187-95 (2007) doi:10.1016/j.ijmm.2007.01.004
- Allard KA et al. lbtA and lbtB are required for production of the Legionella pneumophila siderophore legiobactin. J Bacteriol 188:1351-63 (2006) doi:10.1128/JB.188.4.1351-1363.2006
